atosiban
Rattus norvegicus, Comparative Toxicogenomics Database, MeSH C047046

Effects on cell and tissue processes:
- [atosiban binds to and results in decreased activity of OXTR protein] which results in decreased renal sodium excretion, in Kidney (PMID 7478248)
